RHEA:22780: linoleate 13S-lipoxygenase

Enzyme classification: EC 1.13.11.12, linoleate 13S-lipoxygenase
Equation: (9Z,12Z)-octadecadienoate + O2 = (13S)-hydroperoxy-(9Z,11E)-octadecadienoate
Participants:
- (9Z,12Z)-octadecadienoate [linoleate]: CHEBI:30245; formula C18H31O2, charge -1; SMILES CCCCC/C=C\C/C=C\CCCCCCCC(=O)[O-]
- O2 [dioxygen]: CHEBI:15379; formula O2, charge 0; SMILES O=O
- (13S)-hydroperoxy-(9Z,11E)-octadecadienoate [13(S)-HPODE(1−)]: CHEBI:57466; formula C18H31O4, charge -1; SMILES CCCCC[C@@H](/C=C/C=C\CCCCCCCC(=O)[O-])OO
Reaction SMILES (left to right): CCCCC/C=C\C/C=C\CCCCCCCC(=O)[O-].O=O>>CCCCC[C@@H](/C=C/C=C\CCCCCCCC(=O)[O-])OO
Status: approved, chemically balanced.
Gene Ontology function: GO:0016165 linoleate 13S-lipoxygenase activity
Cross-references: MetaCyc LIPOXYGENASE-RXN; KEGG R03626
Specific form of: (9Z,12Z)-octadecadienoate + O2 = 13-hydroperoxy-(9Z,11E)-octadecadienoate (RHEA:48848)

Enzymes curated in Swiss-Prot (32 proteins, 17 organisms):
- Arabidopsis thaliana (Mouse-ear cress): LOX2, Lipoxygenase 2, chloroplastic (P38418; physiological direction left-to-right; experimental; PMID:18949503); LOX6, Lipoxygenase 6, chloroplastic (Q9CAG3; experimental; PMID:18949503); LOX4, Lipoxygenase 4, chloroplastic (Q9FNX8; experimental; PMID:18949503); LOX3, Lipoxygenase 3, chloroplastic (Q9LNR3; physiological direction left-to-right; experimental; PMID:18949503)
- Fusarium oxysporum (strain Fo5176) (Fusarium vascular wilt): FOXB_09004, Manganese lipoxygenase (F9FRH4; experimental; PMID:26113537)
- Glycine max (Soybean) (Glycine hispida): LOX1.1, Seed linoleate 13S-lipoxygenase-1 (P08170; experimental; PMID:16157595, PMID:2492826)
- Homo sapiens (Human): ALOX15, Polyunsaturated fatty acid lipoxygenase ALOX15 (P16050; physiological direction left-to-right; experimental; PMID:8334154); ALOX12, Polyunsaturated fatty acid lipoxygenase ALOX12 (P18054; physiological direction left-to-right; by similarity)
- Hordeum vulgare (Barley): LOX2.1, Lipoxygenase 2.1, chloroplastic (P93184; experimental; PMID:9492266); LOX2.3, Lipoxygenase 2.3, chloroplastic (Q8GSM2); LOX2.2, Lipoxygenase 2.2, chloroplastic (Q8GSM3)
- Mus musculus (Mouse): Alox15, Polyunsaturated fatty acid lipoxygenase ALOX15 (P39654; physiological direction left-to-right; experimental; PMID:8188678); Alox12, Polyunsaturated fatty acid lipoxygenase ALOX12 (P39655; physiological direction left-to-right; PMID:11256953); Alox12e, Polyunsaturated fatty acid (12S)/(13S)-lipoxygenase, epidermal-type (P55249; physiological direction left-to-right; experimental; PMID:11256953)
- Pleurotus sapidus (Oyster mushroom) (Agaricus sapidus): LOX1, Manganese lipoxygenase (M5EES5; experimental; PMID:34033194)
- Pseudomonas aeruginosa: lox, Linoleate 9/13-lipoxygenase (Q8RNT4; experimental)
- Pseudomonas aeruginosa (strain ATCC 15692 / DSM 22644 / CIP 104116 / JCM 14847 / LMG 12228 / 1C / PRS 101 / PAO1): loxA, Lipoxygenase LoxA (Q9I4G8; physiological direction left-to-right; experimental; PMID:27500637)
- Solanum tuberosum (Potato): LOX2.1, Linoleate 13S-lipoxygenase 2-1, chloroplastic (O24370; physiological direction left-to-right; experimental; PMID:11675388, PMID:8702864); LOX3.1, Linoleate 13S-lipoxygenase 3-1, chloroplastic (O24371; experimental; PMID:8702864)
- Bos taurus (Bovine): ALOX15, Polyunsaturated fatty acid lipoxygenase ALOX15 (P27479; physiological direction left-to-right; by similarity)
- Oryctolagus cuniculus (Rabbit): ALOX15, Polyunsaturated fatty acid lipoxygenase ALOX15 (P12530; physiological direction left-to-right; by similarity)
- Oryza sativa subsp. japonica (Rice): CM-LOX1, Lipoxygenase 7, chloroplastic (P38419); Os04g0447100, Putative lipoxygenase 5 (Q7XV13); CM-LOX2, Probable lipoxygenase 8, chloroplastic (Q84YK8); Os03g0179900, Probable lipoxygenase 6 (Q8H016)
- Phaseolus vulgaris (Kidney bean) (French bean): LOXA, Linoleate 9S-lipoxygenase 1 (P27480); Linoleate 9S-lipoxygenase (P27481)
- Pongo abelii (Sumatran orangutan) (Pongo pygmaeus abelii): ALOX15, Polyunsaturated fatty acid lipoxygenase ALOX15 (Q5RBE8; physiological direction left-to-right; by similarity)
- Rattus norvegicus (Rat): Alox12e, Polyunsaturated fatty acid (12S)/(13S)-lipoxygenase, epidermal-type (D3ZQF9; physiological direction left-to-right; by similarity); Alox12, Polyunsaturated fatty acid lipoxygenase ALOX12 (F1LQ70; physiological direction left-to-right); Alox15, Polyunsaturated fatty acid lipoxygenase ALOX15 (Q02759; physiological direction left-to-right; by similarity)
- Sus scrofa (Pig): ALOX15, Polyunsaturated fatty acid lipoxygenase ALOX15 (P16469; physiological direction left-to-right; by similarity)

Literature: PMID:15028873, PMID:23233731, PMID:8702864, PMID:27500637, PMID:9492266, PMID:26113537, PMID:15803390, PMID:12452441, PMID:16157595, PMID:8334154
